MNXR201360: reaction in the MetaNetX namespace

Reaction: reduced [NADPH--hemoprotein reductase] + 6-deoxycathasterone + O2 = oxidized [NADPH--hemoprotein reductase] + (22S,24R)-22-hydroxy-5alpha-ergostan-3-one + 2 H2O
Not balanced or not checked.
Compounds:
- reduced [NADPH--hemoprotein reductase] (MNXM1090405; rheaG:11964)
- 6-deoxycathasterone (MNXM1371645; chebi:20714), C28H50O2, charge 0, SMILES CC(C)[C@H](C)C[C@H](O)[C@@H](C)[C@H]1CC[C@H]2[C@@H]3CC[C@H]4C[C@@H](O)CC[C@]4(C)[C@H]3CC[C@]12C
- O2 (MNXM735438; chebi:15379), O2, charge 0, SMILES O=O
- oxidized [NADPH--hemoprotein reductase] (MNXM1090406; rheaG:11965)
- (22S,24R)-22-hydroxy-5alpha-ergostan-3-one (MNXM730419; chebi:59411), C28H48O2, charge 0, SMILES CC(C)[C@H](C)C[C@H](O)[C@@H](C)[C@H]1CC[C@H]2[C@@H]3CC[C@H]4CC(=O)CC[C@]4(C)[C@H]3CC[C@]12C
- H2O (WATER; mnx:WATER), H2O, charge 0, SMILES [H]O[H]

The same reaction in each source database:
- Rhea 69975: 6-deoxycathasterone + reduced [NADPH--hemoprotein reductase] + O2 = (22S,24R)-22-hydroxy-5alpha-ergostan-3-one + oxidized [NADPH--hemoprotein reductase] + 2 H2O + H(+)
